Heme O biosynthesis in Methylococcus capsulatus (strain ATCC 33009 / NCIMB 11132 / Bath)

Class: Porphyrin-containing compound metabolism

Sub-pathway: heme O from protoheme
Step 1 of 1: Protoheme IX farnesyltransferase, gene cyoE (MCA0062), UniProt Q60CP3, EC 2.5.1.141
  heme b + (2E,6E)-farnesyl diphosphate + H2O = Fe(II)-heme o + diphosphate [RHEA:28070]
  Location: Cell inner membrane; Multi-pass membrane protein
  Evidence for the pathway: by sequence model
